Curated lipid reactions of one Homo sapiens enzyme (SwissLipids):

- 1-(9Z-octadecenoyl)-sn-glycero-3-phosphocholine + H2O => choline alfoscerate + H+ + (9Z)-octadecenoate [RHEA:40808]
- 1-hexadecanoylglycerol + H2O => hexadecanoate + H+ + glycerol [RHEA:39960]
- 1-hexadecanoyl-sn-glycero-3-phosphocholine + H2O => sn-glycerol 3-phosphate + hexadecanoate + H+ [RHEA:40436]
- H2O + 2-hexadecanoyl-sn-glycerol => glycerol + hexadecanoate + H+ [RHEA:39964]
- 1-(9Z)-octadecenoylglycerol + H2O => H+ + glycerol + (9Z)-octadecenoate [RHEA:38488]
- H2O + 2-(9Z)-octadecenoylglycerol => (9Z)-octadecenoate + H+ + glycerol [RHEA:38492]
- H2O + 2-(5Z,8Z,11Z,14Z)-eicosatetraenoylglycerol => (5Z,8Z,11Z,14Z)-eicosatetraenoate + glycerol + H+ [RHEA:26133]

Name of this entry: PNPLA6 (Patatin-like phospholipase domain-containing protein 6, Q8IY17), Homo sapiens.